ALOX5AP (Homo sapiens): relations recorded in Comparative Toxicogenomics Database
This database curates links between chemicals and genes. Its gene-to-gene pairs are inferred by rule, often only because both genes are linked to the same chemical, so the cited papers may not show a direct effect.

ALOX5AP catalyses a step that precedes the step catalysed by ABCC1 [PMID 2753893, 7937884, 8052639, 10064732, 11306701]; ALOX5 [PMID 9609743, 11325678]; IL5 [PMID 9378992].
ALOX5AP changes the state of ABCC1 [PMID 15628876]; CSF2 [PMID 9609743, 15136573]; CYSLTR1 [PMID 8384568, 10391245, 10462554, 10825389, 11996896, 12853847]; CYSLTR2 [PMID 11093801]; ITGAM [PMID 7473568, 9609743]; ITGB2 [PMID 7473568, 9609743]; LTB4R [PMID 7473568, 9609743]; LTB4R2 [PMID 9609743, 11006272]; PPARA [PMID 9609743, 10403814, 12009843, 15491415].
ALOX5AP controls production of leukotriene B4 [PMID 9609743]; leukotriene C4 [PMID 7937884, 8052639].
ALOX5AP has its expression controlled by TGFB1 [PMID 30165855].
ALOX5AP is affected by 17beta-estradiol [PMID 30165855]; 2,3,7,8-tetrachlorodibenzodioxine [PMID 11007951, 18762178, 34747641]; Arsenic Trioxide [PMID 15070760, 15761015, 15894607, 19128835]; N(alpha)-methyl-L-tryptophan [PMID 31054353]; aflatoxin B1 [PMID 21641981]; all-trans-retinoic acid [PMID 15498508, 15894607, 17218384, 33167477]; benzo[a]pyrene [PMID 27901495]; birabresib [PMID 35486664]; bis(2-ethylhexyl) phthalate [PMID 31163220]; calcitriol [PMID 26485663]; carcinogenic agent [PMID 22269147]; cisplatin [PMID 15464296, 15471895, 27392435, 27594783]; cycloheximide [PMID 11007951]; cyclophosphamide [PMID 17403535]; cyclosporin A [PMID 25562108]; dimethylarsinous acid [PMID 16507463]; ethyl methanesulfonate [PMID 23649840]; hydrogen peroxide [PMID 15761015]; imidazopyrazole [PMID 30388846]; lithium chloride [PMID 23527032]; medroxyprogesterone acetate [PMID 20843944]; methyl methanesulfonate [PMID 23649840]; mutagen [PMID 22269147]; nickel atom [PMID 25583101]; nickel sulfate [PMID 16780908].
ALOX5AP is affected by potassium chromate [PMID 22714537]; propanal [PMID 26079696]; quercetin [PMID 21632981]; reactive oxygen species [PMID 15761015]; simvastatin [PMID 17183729]; sodium arsenite [PMID 16507463, 34032870]; sodium dodecyl sulfate [PMID 31734321]; sulforaphane [PMID 26833863]; tamibarotene [PMID 15498508]; warfarin [PMID 16698924]; zoledronic acid [PMID 20977926, 24714768].